FPR1 (SGD:S000005079)
Organism: Saccharomyces cerevisiae S288C
Type: Gene Ontology causal activity model

Annotated activities:
- FPR1 has macrolide binding [direct assay: PMID 8325502]
- FPR1 acts in chromatin organization [genetic interaction: PMID 10049913]
- FPR1 acts in regulation of homoserine biosynthetic process [genetic interaction: PMID 15470257]
- FPR1 acts in protein folding [mutant phenotype: PMID 9362068]
- FPR1 has peptidyl-prolyl cis-trans isomerase activity [direct assay: PMID 1996117]
Other statements:
- FPR1 (located in cytoplasm) [high throughput direct assay: PMID 14562095]
- FPR1 (located in mitochondrion) [high throughput direct assay: PMID 24769239]
- FPR1 (located in nucleus) [high throughput direct assay: PMID 14562095]